MNXR121563: 4-alpha-glucanotransferase

Reaction: alpha-D-glucose (MNXM1105027) + a long-linear alpha-D-glucan (MNXM7496) = 2 a short 1,4-alpha-D-glucan (MNXM744045)
Not balanced or not checked.
Compounds:
- alpha-D-glucose (MNXM1105027; chebi:17925), C6H12O6, charge 0, SMILES OC[C@H]1O[C@H](O)[C@H](O)[C@@H](O)[C@@H]1O
- a long-linear alpha-D-glucan (MNXM7496; metacycM:Long-linear-glucans)
- a short 1,4-alpha-D-glucan (MNXM744045; metacycM:Short-Alpha-14-Glucans), C24H40O19*2, charge 0, SMILES [*][C@H]1[C@H](O)[C@@H](O)[C@@H](O[C@H]2[C@H](O)[C@@H](O)[C@@H](O[C@H]3[C@H](O)[C@@H](O)[C@@H](O[C@H]4[C@H](O)[C@@H](O)[C@@H]([*])O[C@@H]4CO)O[C@@H]3CO)O[C@@H]2CO)O[C@@H]1CO
EC numbers: 2.4.1.25 (4-alpha-glucanotransferase)

The same reaction in each source database:
- MetaCyc RXN-1828: a long-linear alpha-D-glucan + alpha-D-glucopyranose <=> 2 a short 1,4-alpha-D-glucan
